MNXR138712: Diphosphoinositol 1 3 4 6 tetrakisphosphate synthase

Reaction: 1D-myo-inositol 1,3,4,5,6-pentakisphosphate (MNXM1104075) + ATP (MNXM3) = 5,6-bis(diphospho)-1D-myo-inositol tetrakisphosphate (MNXM1105800) + ADP (MNXM40333)
Not balanced or not checked.
Compounds:
- 1D-myo-inositol 1,3,4,5,6-pentakisphosphate (MNXM1104075; chebi:57733), C6H7O21P5, charge -10, SMILES O=P([O-])([O-])O[C@@H]1[C@@H](OP(=O)([O-])[O-])[C@H](OP(=O)([O-])[O-])[C@H](O)[C@H](OP(=O)([O-])[O-])[C@H]1OP(=O)([O-])[O-]
- ATP (MNXM3; chebi:30616), C10H12N5O13P3, charge -4, SMILES NC1=NC=NC2=C1N=CN2[C@@H]1O[C@H](COP(=O)([O-])OP(=O)([O-])OP(=O)([O-])[O-])[C@@H](O)[C@H]1O
- 5,6-bis(diphospho)-1D-myo-inositol tetrakisphosphate (MNXM1105800; chebi:52965), C6H20O30P8, charge 0, SMILES O=P(O)(O)O[C@@H]1[C@H](OP(=O)(O)O)[C@@H](OP(=O)(O)O)[C@H](OP(=O)(O)OP(=O)(O)O)[C@@H](OP(=O)(O)OP(=O)(O)O)[C@@H]1OP(=O)(O)O
- ADP (MNXM40333; chebi:456216), C10H12N5O10P2, charge -3, SMILES NC1=NC=NC2=C1N=CN2[C@@H]1O[C@H](COP(=O)([O-])OP(=O)([O-])[O-])[C@@H](O)[C@H]1O

The same reaction in each source database:
- BiGG PMI1346PS (Diphosphoinositol 1 3 4 6 tetrakisphosphate synthase): ADP C10H12N5O10P2 + Diphosphoinositol tetrakisphosphate C6H7O24P6 = ATP C10H12N5O13P3 + 1D myo Inositol 1 3 4 5 6 pentakisphosphate C6H7O21P5
